MNXR150302: reaction in the MetaNetX namespace

Reaction: Corynantheal (MNXM3241) = 6'-Methoxycinchonan-9-one (MNXM735610)
Not balanced or not checked.
Compounds:
- Corynantheal (MNXM3241; chebi:80695), C19H22N2O, charge 0, SMILES C=C[C@H]1CN2CCC3=C(NC4=CC=CC=C43)[C@@H]2C[C@@H]1CC=O
- 6'-Methoxycinchonan-9-one (MNXM735610; chebi:182513), C20H22N2O2, charge 0, SMILES C=C[C@H]1CN2CCC1C[C@@H]2C(=O)C1=C2C=C(OC)C=CC2=NC=C1

The same reaction in each source database:
- KEGG R08497: Corynantheal <=> Quinidinone
